MNXR120992: butachlor,ferredoxin:oxygen oxidoreductase (butyl formate-releasing)

Reaction: butyl formate + N-(2,6-diethylphenyl)-2-chloroacetamide + 2 an oxidized ferredoxin [iron-sulfur] cluster + H2O = 2 a reduced ferredoxin [iron-sulfur] cluster + 2 H(+) + butachlor + O2
Mass and charge balanced.
Compounds:
- butyl formate (MNXM119955; chebi:88514), C5H10O2, charge 0, SMILES CCCCOC=O
- N-(2,6-diethylphenyl)-2-chloroacetamide (MNXM128427; chebi:136492), C12H16ClNO, charge 0, SMILES CCC1=CC=CC(CC)=C1NC(=O)CCl
- an oxidized ferredoxin [iron-sulfur] cluster (MNXM178; metacycM:Oxidized-ferredoxins), Fe2S2*8, charge 2, SMILES [*][*][Fe+3]1([*][*])[S-2][Fe+3]([*][*])([*][*])[S-2]1
- H2O (WATER; mnx:WATER), H2O, charge 0, SMILES [H]O[H]
- a reduced ferredoxin [iron-sulfur] cluster (MNXM169; metacycM:Reduced-ferredoxins), Fe2S2*8, charge 1, SMILES [*][*][Fe+2]1([*][*])[S-2][Fe+3]([*][*])([*][*])[S-2]1
- H(+) (MNXM1; mnx:PROTON), H, charge 1, SMILES [H+]
- butachlor (MNXM44954; chebi:3230), C17H26ClNO2, charge 0, SMILES CCCCOCN(C(=O)CCl)C1=C(CC)C=CC=C1CC
- O2 (MNXM735438; chebi:15379), O2, charge 0, SMILES O=O
EC numbers: 1.14.15.23 (chloroacetanilide N-alkylformylase)

The same reaction in each source database:
- KEGG R11812 (butachlor,ferredoxin:oxygen oxidoreductase (butyl formate-releasing)): Butachlor + 2 Reduced ferredoxin + Oxygen <=> 2-Chloro-N-(2,6-diethylphenyl)acetamide + Butyl formate + 2 Oxidized ferredoxin + H2O
- MetaCyc RXN-17547: butachlor + dioxygen + 2 a reduced ferredoxin [iron-sulfur] cluster + 2 H+ => 2-chloro-N-(2,6-diethylphenyl)acetamide + butyl formate + 2 an oxidized ferredoxin [iron-sulfur] cluster + H2O
